Candidate Homo sapiens genes, from OCR of the figure and alias matching: MUC7, UXS1, HMBS, WDTC1

Caption: PhoPQ gene regulatory pathway Manually-curated comprehensive gene regulatory pathway network for the phoPQ system. The two component pathway involves transcriptional regulation of 44 genes, 5 of which are involved in another cascading two component system (pmrBA). A positive feedback loop exists in this pathway, in the form of up regulation of phoPQ gene by the system. The figure shows the complete pathway, with the positive feedback loop marked in dark color. The pathways have been constructed using the Cell Designer 3.0 software which presents a structured (Extensible Markup Language (XML)) format data that can be easily rendered into the discrete event simulation framework. The process involved 112 experimental reports of this system extracted from PubMed [], development of the pathway graphs for each experiment and then concatenating those graphs to get the complete pathway graph.
Paper: Discrete diffusion models to study the effects of Mg2+ concentration on the PhoPQ signal transduction system. Preetam Ghosh, et al. BMC Genomics. 2010;11(Suppl 3):S3-S3. PMC2999348, F11
Pathway figure: PhoPQ gene regulatory pathway Manually-curated comprehensive gene regulatory pathway network for the phoPQ system
